EC 1.14.12.22: carbazole 1,9a-dioxygenase

Reaction catalysed:
- 9H-carbazole + NADH + O2 + H(+) = 2'-aminobiphenyl-2,3-diol + NAD(+)
- 9H-carbazole + NADPH + O2 + H(+) = 2'-aminobiphenyl-2,3-diol + NADP(+)
Other names: CARDO
Comments:
- This enzyme catalyzes the first reaction in the pathway of carbazole degradation.
- The enzyme attacks at the 1 and 9a positions of carbazole, resulting in the formation of a highly unstable hemiaminal intermediate that undergoes a spontaneous cleavage and rearomatization, resulting in 2'-aminobiphenyl-2,3-diol.
- In most bacteria the enzyme is a complex composed of a terminal oxygenase, a ferredoxin, and a ferredoxin reductase.
- The terminal oxygenase component contains a nonheme iron center and a Rieske [2Fe-2S] iron-sulfur cluster.
Class: Oxidoreductases (EC 1.-.-.-) > Acting on paired donors, with incorporation or reduction of molecular oxygen. The oxygen incorporated need not be derived from O2 (EC 1.14.-.-) > With NADH or NADPH as one donor, and incorporation of two atoms of oxygen into one donor (EC 1.14.12.-)
Rhea reactions: 9H-carbazole + NADH + O2 + H(+) = 2'-aminobiphenyl-2,3-diol + NAD(+) (RHEA:27838); 9H-carbazole + NADPH + O2 + H(+) = 2'-aminobiphenyl-2,3-diol + NADP(+) (RHEA:27842)
Cofactors recorded on its proteins: [2Fe-2S] cluster (2)

Swiss-Prot proteins (2 in 2 organisms):
- Metapseudomonas resinovorans (Pseudomonas resinovorans): carAa (Q8G8B6)
- Sphingomonas sp: carAa (D5IGG0)
